Polydeoxyribonucleotides
Mus musculus, Comparative Toxicogenomics Database, MeSH D011089

Interactions in context:
- [Polyethyleneimine co-treated with Polydeoxyribonucleotides] results in increased expression of ATF4 mRNA (PMID 35690296)
- Polyethyleneimine inhibits the reaction [[Polyethyleneimine co-treated with Polydeoxyribonucleotides] results in increased expression of ATF4 mRNA] (PMID 35690296)
- Polydeoxyribonucleotides affects the reaction [[Cadmium Chloride results in increased abundance of Cadmium] which affects the expression of CDH2 protein] (PMID 28119612)
- Polydeoxyribonucleotides inhibits the reaction [[Cadmium Chloride results in increased abundance of Cadmium] which results in decreased expression of CLDN11 protein] (PMID 28119612)
- [Polyethyleneimine co-treated with Polydeoxyribonucleotides] results in increased expression of DDIT3 mRNA (PMID 35690296)
- Polyethyleneimine inhibits the reaction [[Polyethyleneimine co-treated with Polydeoxyribonucleotides] results in increased expression of DDIT3 mRNA] (PMID 35690296)
- Polydeoxyribonucleotides inhibits the reaction [[Cadmium Chloride results in increased abundance of Cadmium] which results in increased expression of FSHB protein] (PMID 28119612)
- [Polyethyleneimine co-treated with Polydeoxyribonucleotides] results in increased expression of HSPA5 mRNA (PMID 35690296)
- Polyethyleneimine inhibits the reaction [[Polyethyleneimine co-treated with Polydeoxyribonucleotides] results in increased expression of HSPA5 mRNA] (PMID 35690296)
- Polydeoxyribonucleotides inhibits the reaction [[Cadmium Chloride results in increased abundance of Cadmium] which results in increased expression of LHB protein] (PMID 28119612)
- Polydeoxyribonucleotides inhibits the reaction [[Cadmium Chloride results in increased abundance of Cadmium] which results in increased phosphorylation of MAPK1 protein] (PMID 28119612)
- Polydeoxyribonucleotides inhibits the reaction [[Cadmium Chloride results in increased abundance of Cadmium] which results in increased phosphorylation of MAPK3 protein] (PMID 28119612)
- Polydeoxyribonucleotides affects the reaction [[Cadmium Chloride results in increased abundance of Cadmium] which affects the expression of OCLN protein] (PMID 28119612)
- Polydeoxyribonucleotides inhibits the reaction [[Cadmium Chloride results in increased abundance of Cadmium] which results in increased expression of TGFB3 protein] (PMID 28119612)
- [Polyethyleneimine co-treated with Polydeoxyribonucleotides] results in increased expression of and results in increased splicing of XBP1 mRNA (PMID 35690296)
- Polyethyleneimine inhibits the reaction [[Polyethyleneimine co-treated with Polydeoxyribonucleotides] results in increased expression of and results in increased splicing of XBP1 mRNA] (PMID 35690296)

Effects on cell and tissue processes:
- Polydeoxyribonucleotides inhibits the reaction [[Cadmium Chloride results in increased abundance of Cadmium] which results in increased apoptotic process], in Testis (PMID 28119612)
- Polydeoxyribonucleotides inhibits the reaction [[[Cadmium Chloride results in increased abundance of Cadmium] which affects establishment of Sertoli cell barrier] which results in decreased cell-cell junction maintenance], in Sertoli Cells (PMID 28119612)
- Polydeoxyribonucleotides inhibits the reaction [[Cadmium Chloride results in increased abundance of Cadmium] which results in decreased cell-cell junction maintenance], in Sertoli Cells (PMID 28119612)
- Polydeoxyribonucleotides inhibits the reaction [[Cadmium Chloride results in increased abundance of Cadmium] which results in decreased inhibin secretion], in Serum (PMID 28119612)
- Polydeoxyribonucleotides inhibits the reaction [[Cadmium Chloride results in increased abundance of Cadmium] which results in increased macrophage migration], in Testis (PMID 28119612)
- [Polyethyleneimine co-treated with Polydeoxyribonucleotides] results in increased positive regulation of cell death, in Neural Stem Cells, Cell Line, Tumor (PMID 35690296)
- Polyethyleneimine inhibits the reaction [[Polyethyleneimine co-treated with Polydeoxyribonucleotides] results in increased positive regulation of cell death], in Neural Stem Cells, Cell Line, Tumor (PMID 35690296)
- [Polyethyleneimine co-treated with Polydeoxyribonucleotides] results in increased positive regulation of endoplasmic reticulum unfolded protein response, in Neural Stem Cells, Cell Line, Tumor (PMID 35690296)
- Polyethyleneimine inhibits the reaction [[Polyethyleneimine co-treated with Polydeoxyribonucleotides] results in increased positive regulation of endoplasmic reticulum unfolded protein response], in Neural Stem Cells, Cell Line, Tumor (PMID 35690296)
- Polydeoxyribonucleotides inhibits the reaction [[[Cadmium Chloride results in increased abundance of Cadmium] which affects testosterone biosynthetic process] which results in decreased abundance of Testosterone], in Serum (PMID 28119612)
